Illustration of the effects of acetaminophen on glutathione, antioxidant processes, and metabolic processes
Divergent effects of glutathione depletion on isocitrate dehydrogenase 1 and the pentose phosphate pathway in hamster liver. Eunsook S. Jin, et al. Physiol Rep. 2020 Aug;8(16):e14554. PMC7435027, F4

Illustration of the effects of acetaminophen on glutathione, antioxidant processes, and metabolic processes. Acetaminophen depleted glutathione in the liver causing oxidative stress. It also reduced the activities of catalase and glutathione peroxidase (GPX) that neutralize oxygen radicals, but did not change the activity of glutathione reductase (GR) that requires NADPH to regenerate reduced glutathione. Responses of NADPH‐producing enzymes were complex; increased isocitrate dehydrogenase 1 (IDH1), decreased IDH2 and malic enzyme 1 (ME1), and unchanged glucose 6‐phosphate dehydrogenase (G6PDH) and methylenetetrahydrofolate dehydrogenase 1 (MTHFD1). According to NMR analysis of glucose, the production of triple‐labeled ([1,2,3‐13C3] and [4,5,6‐13C3]) glucose remained unchanged with acetaminophen treatment, informing intact gluconeogenesis directly from [U‐13C3]glycerol in the cytosol. However, both [1,2‐13C2]glucose produced through the PPP and [5,6‐13C2]glucose produced through the TCA cycle were suppressed. In NMR analysis of liver extracts, triple‐labeled ([1,2,3‐13C3] and [2,3,4‐13C3]) succinate was reduced with acetaminophen, informing suppressed pyruvate carboxylation to enter the TCA cycle. Abbreviation: DHAP, dihydroxyacetone phosphate; GA3P, glyceraldehyde 3‐phosphate; Glu, glutamate; GSSG, glutathione disulfide; α‐kG, alpha‐ketoglutarate; OAA, oxaloacetate; PEP, phosphoenolpyruvate; THF, tetrahydrofolate

Text mining of the figure suggests these Homo sapiens genes: IDH2, ME1, MTHFD1, IDH1, ME2
